Protein: Hcn2 (hyperpolarization-activated, cyclic nucleotide-gated K+ 2)
Species: Mus musculus
Database: PhosphoSitePlus regulatory sites
Protein type: Channel, cation; Membrane protein, integral; Membrane protein, multi-pass
UniProt: O88703

Modified sites with a known effect (4):
- Y476 phosphorylation: FRQKIHDyYEHRYQG | function: activity, induced | note: Y476F mutation in Hcn2 and Y554F mutation in Hcn4, abolishes the effect of PP2 on activation. | PMID 16079136
- S641 phosphorylation: DRIGKKNsILLHKVQ | function: activity, inhibited | PMID 21347269
- K669 sumoylation: AIIQEIVkYDREMVQ | function: activity, induced | note: increases HCN2 channel surface expression and In G-max | PMID 28127275
- S861 phosphorylation: SARSRLSsNL_____ | function: activity, induced | note: Induced HCN2 current | PMID 33240105
